# Myosin light chain 1/3, skeletal muscle isoform (gene MYL1, UniProt P05976, HMDBP07796, locus 2q33-q34); also called MLC1/MLC3, MLC1F/MLC3F, Myosin light chain A1/A2, Myosin light chain alkali 1/2, A2 catalytic, Alkali myosin light chain 3, MLC3F

Organism: Homo sapiens
General function: Involved in calcium ion binding
Specific function: Regulatory light chain of myosin. Does not bind calcium
Domains: efhand (PF00036)

## Associated metabolites
Calcium

## Gene Ontology
Function: ion binding; cation binding; metal ion binding; binding; calcium ion binding

## References
PMID 14702039, PMID 15489334, PMID 3601661, PMID 2458299, PMID 2777779